Tubby protein homolog (Tubby-like protein, TUB, UniProt E1B8A6)

Organism: not recorded

Regulation
[Muscarinic acetylcholine receptor M1:5-hydroxytryptamine receptor 2C:Gαq:Guanine nucleotide-binding protein G(I)/G(S)/G(T) subunit beta-1:Guanine nucleotide-binding protein G(T) subunit gamma-T1:Tubby protein homolog] activates (+) [Gαq:1-phosphatidylinositol 4,5-bisphosphate phosphodiesterase beta1:Tubby protein homolog:PIP2 [3H]]
[Gαq:1-phosphatidylinositol 4,5-bisphosphate phosphodiesterase beta1:Tubby protein homolog:PIP2 [3H]] activates (+) Tubby protein homolog
[Gαq:1-phosphatidylinositol 4,5-bisphosphate phosphodiesterase beta1:Tubby protein homolog:PIP2 [3H]] activates (+) Inositol 1,4,5-trisphosphate
Tubby protein homolog activates (+) Tubby protein homolog